MNXR154691: Ampicilin transport extracellular

Reaction: ampicillin [side 1] = ampicillin [side 2]
Mass and charge balanced. Transport between compartments.
Compounds:
- ampicillin (MNXM152246; chebi:28971), C16H19N3O4S, charge 0, SMILES CC1(C)S[C@@H]2[C@H](NC(=O)[C@H](N)C3=CC=CC=C3)C(=O)N2[C@H]1C(=O)O

The same reaction in each source database:
- BiGG APCtex (Ampicilin transport extracellular): Ampicillin [periplasm] = Ampicillin [extracellular]
- BiGG APCtpp (Ampicilin transport periplasm): Ampicillin [cytosol] = Ampicillin [periplasm]
- BiGG EX_apc_e (Ampicillin exchange): Ampicillin [model boundary] = Ampicillin [extracellular]
